4-methylumbelliferyl oleate
Sus scrofa, Comparative Toxicogenomics Database, MeSH C023520

Interactions in context:
- kuwanon G inhibits the reaction [PNLIP protein results in increased hydrolysis of 4-methylumbelliferyl oleate] (PMID 30032067)
- Mulberrin inhibits the reaction [PNLIP protein results in increased hydrolysis of 4-methylumbelliferyl oleate] (PMID 30032067)
- PNLIP protein results in increased hydrolysis of 4-methylumbelliferyl oleate (PMID 30032067)
- sanggenon D inhibits the reaction [PNLIP protein results in increased hydrolysis of 4-methylumbelliferyl oleate] (PMID 30032067)
- sanggenone C inhibits the reaction [PNLIP protein results in increased hydrolysis of 4-methylumbelliferyl oleate] (PMID 30032067)
